Category: Ubiquitously
Organism: Homo sapiens
Source: UniProt tissue, tissue

Members (3):
CEP250, LITAF, MAP3K7CL